MNXR157981: Glycoursodeoxycholic acid 3-sulfate ABC bile acid transporter

Reaction: Glycoursodeoxycholic acid 3-sulfate [side 1] + H(+) [side 2] + ADP [side 2] + phosphate [side 2] = Glycoursodeoxycholic acid 3-sulfate [side 2] + ATP [side 2] + H2O [side 2]
Mass and charge balanced. Transport between compartments.
Compounds:
- Glycoursodeoxycholic acid 3-sulfate (MNXM1093080; biggM:gudca3s)
- H(+) (MNXM1; mnx:PROTON), H, charge 1, SMILES [H+]
- ADP (MNXM40333; chebi:456216), C10H12N5O10P2, charge -3, SMILES NC1=NC=NC2=C1N=CN2[C@@H]1O[C@H](COP(=O)([O-])OP(=O)([O-])[O-])[C@@H](O)[C@H]1O
- phosphate (MNXM9; chebi:43474), HO4P, charge -2, SMILES [H]OP(=O)([O-])[O-]
- ATP (MNXM3; chebi:30616), C10H12N5O13P3, charge -4, SMILES NC1=NC=NC2=C1N=CN2[C@@H]1O[C@H](COP(=O)([O-])OP(=O)([O-])OP(=O)([O-])[O-])[C@@H](O)[C@H]1O
- H2O (WATER; mnx:WATER), H2O, charge 0, SMILES [H]O[H]

The same reaction in each source database:
- BiGG GUDCA3Sabc (Glycoursodeoxycholic acid 3-sulfate ABC bile acid transporter): ADP C10H12N5O10P2 [cytosol] + H+ [cytosol] + Phosphate [cytosol] + Glycoursodeoxycholic acid 3-sulfate [extracellular] = ATP C10H12N5O13P3 [cytosol] + H2O H2O [cytosol] + Glycoursodeoxycholic acid 3-sulfate [cytosol]
